Relations of Homo sapiens PIK3R1 in PathBank, through Pathway Commons
The pairs below are inferred automatically from reactions and complexes. Any citations are for those, not for the pair itself.

PIK3R1 catalyses a step that follows the step catalysed by INPP5D; INPP5E [PMID 7624799, 7713498, 7721860, 7761412, 8246984, 9113989 and 5 more]; PI4KA; PIP4K2A [PMID 164238, 1372019, 1374684, 1381348, 2174051, 2466336 and 134 more]; PIP5K1A [PMID 164238, 1372019, 1374684, 1381348, 1652056, 2170402 and 180 more]; SYNJ1 [PMID 7624799, 7713498, 7721860, 7761412, 8246984, 9113989 and 24 more].
PIK3R1 catalyses a step that precedes the step catalysed by INPP5D [PMID 1372019, 1374684, 1381348, 1652056, 2174051, 2466336 and 176 more]; INPP5E [PMID 2174051, 7624799, 7713498, 8246984, 9113989, 10358929 and 4 more]; PIP5K1A [PMID 1850246, 1851250, 2174884, 7624799, 7628435, 7713498 and 26 more]; SYNJ1 [PMID 2174051, 7624799, 7713498, 8246984, 8552192, 9113989 and 4 more].